Organism: Homo sapiens
Source: HPMR, functional category of intercellular communication
Parent category: receptor

Members (1):
- CD3G

Category: t cell gamma immune cell